Reaction: 2',4,4',6'-tetrahydroxychalcone 4'-O-beta-D-glucoside + O2 = aureusidin 6-O-beta-glucoside + H2O
Mass and charge balanced.
Compounds:
- 2',4,4',6'-tetrahydroxychalcone 4'-O-beta-D-glucoside (MNXM5947; chebi:66906), C21H22O10, charge 0, SMILES O=C(/C=C/C1=CC=C(O)C=C1)C1=C(O)C=C(O[C@@H]2O[C@H](CO)[C@@H](O)[C@H](O)[C@H]2O)C=C1O
- O2 (MNXM735438; chebi:15379), O2, charge 0, SMILES O=O
- aureusidin 6-O-beta-glucoside (MNXM6181; chebi:66905), C21H20O11, charge 0, SMILES O=C1C2=C(O)C=C(O[C@@H]3O[C@H](CO)[C@@H](O)[C@H](O)[C@H]3O)C=C2O/C1=C\C1=CC(O)=C(O)C=C1
- H2O (WATER; mnx:WATER), H2O, charge 0, SMILES [H]O[H]

The same reaction in each source database:
- KEGG: 2',4,4',6'-Tetrahydroxychalcone 4'-O-glucoside + Oxygen <=> Aureusidin 6-O-glucoside + H2O
- MetaCyc: 2',4,4',6'-tetrahydroxychalcone 4'-O-beta-D-glucoside + dioxygen => aureusidin 6-O-glucoside + H2O
- Rhea: 2',4,4',6'-tetrahydroxychalcone 4'-O-beta-D-glucoside + O2 = aureusidin 6-O-beta-glucoside + H2O
- ModelSEED: O2 + H+ + THC 4'-glucoside = H2O + Aureusidin 6-O-glucoside
- ModelSEED: O2 + H+ + naringenin chalcone 4'-O-glucoside = H2O + Aureusidin 6-O-glucoside

Names: 2',4,4',6'-tetrahydroxychalcone 4'-O-glucoside:oxygen oxidoreductase; 2',4,4',6'-tetrahydroxychalcone:oxygen oxidoreductase; R08008; RXN-8454.c; RXN-8454.v; aureusidin synthase
EC numbers: 1.21.3.6 (aureusidin synthase)
Source identifiers: KEGG R08008, MetaCyc RXN-8454, Rhea 34203, ModelSEED rxn07798, ModelSEED rxn24934, ModelSEED rxn24935
MetaNetX MNXR111591
